nicotinate mononucleotide
Homo sapiens, Comparative Toxicogenomics Database, MeSH C002953

Nicotinate mononucleotide results in increased expression of mRNA:
- GALNT1, MUC2 (PMID 29935245)

Effects on cell and tissue processes:
- nicotinate mononucleotide results in increased positive regulation of cell population proliferation, in Colon, Goblet Cells, Cell Line, Tumor (PMID 29935245)
